iLB1027_lipid: Amino acid metabolism: Homoserine biosynthesis
Organism: Phaeodactylum tricornutum CCAP 1055/1
2 reactions and 3 genes.

1. Aspartate kinase (ASPK_1), EC 2.7.2.4
   L-Aspartate + ATP → 4-Phospho-L-aspartate + ADP  (chloroplast)
   Genes: PHATRDRAFT_22113 or PHATRDRAFT_52316

2. Homoserine dehydrogenase (HSDH_h), EC 1.1.1.3
   L-Aspartate 4-semialdehyde + H+ + Nicotinamide adenine dinucleotide - reduced ⇌ L-Homoserine + Nicotinamide adenine dinucleotide  (chloroplast)
   Genes: PHATRDRAFT_26813 or PHATRDRAFT_22113

Genes: PHATRDRAFT_22113, PHATRDRAFT_52316, PHATRDRAFT_26813